A KEGG ortholog group

Pathways
Two-component system (map02020)

Functional classification
KEGG Orthology (KO) > Brite Hierarchies > Protein families: signaling and cellular processes > Transporters
Transporters > Other transporters > Transmembrane electron carriers

The ortholog described above: formate dehydrogenase-N, beta subunit
KEGG ortholog K08349
Symbol: fdnH

Genes in model organisms
Escherichia coli K-12 MG1655: fdnH

Cross-references
COG: COG0437
TC: 5.A.3.2

References
Enoch HG and Lester RL. The purification and properties of formate dehydrogenase and nitrate reductase from Escherichia coli. J Biol Chem 250:6693-705 (1975) PMID:1099093
Berg BL et al. Nitrate-inducible formate dehydrogenase in Escherichia coli K-12. I. Nucleotide sequence of the fdnGHI operon and evidence that opal (UGA) encodes selenocysteine. J Biol Chem 266:22380-5 (1991) PMID:1834669
